IDI1 (isopentenyl-diphosphate delta isomerase 1)
Signalling relations curated in SPIKE. Organism: Homo sapiens.

- Interacts with: PPP1R15A [PMID 11564868]